# SLIT
Organism: Homo sapiens
Source: Raredon 2019

Ligand -> receptor pairs (+ joins subunits):
SLIT2 -> ROBO1
SLIT2 -> ROBO2
SLIT2 -> ROBO4
SLIT2 -> SDC1
SLIT2 -> GPC1

Ligand-side genes: SLIT2 (Slit homolog 2 protein)
Receptor genes: GPC1 (Glypican-1); ROBO1 (Roundabout homolog 1); ROBO2 (Roundabout homolog 2); ROBO4 (Roundabout homolog 4); SDC1 (Syndecan-1)